(+)-secoisolariciresinol monoglucoside (cpd33375) in ModelSEED biochemistry

formula C26H36O11, charge 0, mass 524.564; SMILES COc1cc(C[C@H](CO)[C@@H](CO[C@H]2O[C@@H](CO)[C@H](O)[C@@H](O)[C@@H]2O)Cc2ccc(O)c(OC)c2)ccc1O; InChIKey DRLPXFRWJUZTMG-NRLWBMKUSA-N

MetaCyc CPD-16683

Formed in:
- UDP-glucose + (+)-secoisolariciresinol <=> UDP + H+ + (+)-secoisolariciresinol monoglucoside (rxn48152)
Consumed in:
- UDP-glucose + (+)-secoisolariciresinol monoglucoside <=> UDP + H+ + (+)-secoisolariciresinol diglucoside (rxn42394)